oleoresin sesquiterpene volatiles biosynthesis

Organisms with evidence: Abies grandis, Picea abies, Pinus contorta, Pinus taeda
Source: PlantCyc 17.0

Reaction steps:
1. (2E,6E)-farnesyl pyrophosphate => (+)-δ-selinene + pyrophosphate (EC 4.2.3.76; RXN-8566)
   enzyme: δ-selinene synthase [Abies grandis], encoded by f-δsel1 (AG4); evidence: PMID 9442047. Note: δ-Selinene synthase is primarily involved in the biosynthesis of sesquiterpenes in Abies grandis (Grand Fir) but has been shown to produce a range of monoterpenes when incubated in the presence of geranyl diphosphate. Sesquiterpenes detected (in decreasing amounts): (+)-δ-selinene (25.3%), (E,E)-germacrene B (17.4%), guaia-6,9-diene (9.7%), germacrene A (6.7%), (+)-δ-amorphene (6.4%), germacrene C (3.4%), (-)-α-amorphene (2.7%), α-selinene (1.7%), (-)-β-caryophyllene (1.5%), (+)-δ-cadinene (1.4%), (Z,E)-germacrene B (1.3% tentative assignment), seli-3,7(11)-diene (1.2%), (-)-germacrene D (0.8%), α-humulene (0.7%), (S)-β-bisabolene (0.7%), sibirene (0.7%), α-guaiene (0.2%), (+)-α-cadinene (0.2%), α-ylangene (0.1%) and α-copaene (0.1%). Several additional unknown sesquiterpenes were detected in minor amounts (less than 1%). Monoterpenes detected (in decreasing amounts): (4S)-limonene (41.2%), (Z)-β-ocimene (22.4%), β-myrcene (15.1%), terpinolene (9.3%), (E)-β-ocimene (6.0%), α-terpinene (3.6%), γ-terpinene (2.4%) and several others detected in minor amounts (less than 1%).
   enzyme: δ-selinene-like synthase [Picea sitchensis], encoded by dss; evidence: PMID 16415217. Note: On wound induction the accumulation f TPS was significantly higher contributing to the traumatic resinous response of the sitka trees.
2. (2E,6E)-farnesyl pyrophosphate => (-)-β-caryophyllene + pyrophosphate (EC 4.2.3.57; RXN-8414)
   enzyme: (E)-beta-caryophyllene synthase [Zea mays], encoded by TPS23. Note: A cDNA clone was isolated from Zea mays subsp huehuetenangensis and its wild relatives including Teosinte, the cDNA was functionally characterized and the expressed protein was a terpene synthase. This enzyme is produced in the root in response to wound damage by a pest and in the leaves as a response to the leptodteran infestation. This protein has been positively selected in maize species [PMID 18296628]
   enzyme: beta-caryophyllene synthase [Cucumis sativus], encoded by bcp; evidence: PMID 15310834. Note: A cDNA was isolated from leaves of cucumis plants that had been exposed to spider mite infection and treatment with jasmonic acid to induce sesquiterpenoid production. The cDNA was functionally expressed in E.coli and shown to be a terepen synthase. This enzyme catalyzed the conversion of FPP into beta-caryophyllene.
   enzyme: (E)-beta-caryophyllene synthase [Zea luxurians], encoded by tps23. Note: A cDNA clone was isolated from Zea luxurians and its wild relatives including Teosinte, the cDNA was functionally characterized and the expressed protein was a terpene synthase. This enzyme is produced in the root in response to wound damage by a pest and in the leaves as a response to the leptodteran infestation. This protein has been positively selected in maize species [PMID 18296628]
   enzyme: (E)-β-caryophyllene synthase [Abies grandis], encoded by f-δsel1 (AG4); evidence: PMID 9442047. Note: δ-Selinene synthase is primarily involved in the biosynthesis of sesquiterpenes in Abies grandis (Grand Fir) but has been shown to produce a range of monoterpenes when incubated in the presence of geranyl diphosphate. Sesquiterpenes detected (in decreasing amounts): (+)-δ-selinene (25.3%), (E,E)-germacrene B (17.4%), guaia-6,9-diene (9.7%), germacrene A (6.7%), (+)-δ-amorphene (6.4%), germacrene C (3.4%), (-)-α-amorphene (2.7%), α-selinene (1.7%), (-)-β-caryophyllene (1.5%), (+)-δ-cadinene (1.4%), (Z,E)-germacrene B (1.3% tentative assignment), seli-3,7(11)-diene (1.2%), (-)-germacrene D (0.8%), α-humulene (0.7%), (S)-β-bisabolene (0.7%), sibirene (0.7%), α-guaiene (0.2%), (+)-α-cadinene (0.2%), α-ylangene (0.1%) and α-copaene (0.1%). Several additional unknown sesquiterpenes were detected in minor amounts (less than 1%). Monoterpenes detected (in decreasing amounts): (4S)-limonene (41.2%), (Z)-β-ocimene (22.4%), β-myrcene (15.1%), terpinolene (9.3%), (E)-β-ocimene (6.0%), α-terpinene (3.6%), γ-terpinene (2.4%) and several others detected in minor amounts (less than 1%).
   enzyme: (E)-beta-caryophyllene/beta-elemene synthase [Oryza sativa], encoded by OsTPS3; evidence: PMID 17524436. Note: A cDNA clone was isolated from Oryza sativa. The cDNA was functionaly expressed in vitro and in transgenic Arabidopsis plants. The gene encoded a terpene synthase that catalyzed the formation of volatile sesquiterpenoids Betacary, alpha humulene and beta-elemene. Its expresion followed a circadian rhythm and was expressed in higher quantitites in response to Methyl jasmonate treatment and wound induction.
   enzyme: caryophyllene synthase [Solanum lycopersicum], encoded by CAHS. Note: A new sesquiterpene synthase was isolated and characterized from Solanum lycopersicum using the shotgun proteomics approach to analyse the secondary metabolites within trichomes of Solanum lycopersicum. The expressed sequence tag, combined with proteomics data and metabolite analysis yeilded a terpene synthase that catalyzed the formation of (-)-β-caryophyllene and α-humulene from (2E,6E)-farnesyl diphosphate [PMID 20431087].
   enzyme: beta-caryophyllene synthase [Artemisia annua], encoded by QHS1; evidence: PMID 12409018. Note: A cDNA clone was isolated from the sweet worm plant Artemesia annua. The cDNA caled QHS1 was recombinantly expresed in E.coli and the the protein functionally characterized. The protein was a terpene synthase and catalyzed the conversion of the FPP into beta-caryophyllene. This olefin is an important constituent in Artemsia oil.
   enzyme: (-)-beta-caryophyllene synthase [Setaria italica], encoded by Seita.7G146000, Seita.7G013300, Seita.9G405400, Seita.7G145900, Seita.6G068100, Seita.6G068400, Seita.6G068300
   enzyme: alpha-humulene synthase [Zingiber zerumbet], encoded by zss1; evidence: PMID 18273640. Note: A cDNA clone was isolated from Shampoo ginger leaves. The cDNA was recombinantly expressed and functionally characterised from E.coli. The cDNA encoded an enzyme with homology to terpene synthases. It was shown to catalyze the conversion of FPP into a major product alpha-humulene and a minor product beta-caryophyllene.
   enzyme: (E)-beta-caryophyllene synthase [Zea mays], encoded by tps23. Note: A cDNA clone was isolated from Zea mays and its wild relatives including Teosinte, the cDNA was functionally characterized and the expressed protein was a terpene synthase. This enzyme is produced in the root in response to wound damage by a pest and in the leaves as a response to the leptodteran infestation. This protein has been positively selected in maize species [PMID 18296628]
   enzyme: (E)-β-caryophyllene synthase [Arabidopsis thaliana], encoded by AT5G23960; evidence: PMID 12566586, 15918888. Note: The terpene synthase coded by AT523960 in Arabidopsis thaliana produces a number of volatile sesquiterpenes from farnesyl diphosphate. The variety of products can be accounted for by rearrangements in unstable intermediates. The major product is (E)-β-caryophyllene, while 3 other identified compounds and 1 unidentified compound are also produced.
3. (2E,6E)-farnesyl pyrophosphate => γ-humulene + pyrophosphate (EC 4.2.3.56; RXN-8541)
   enzyme: γ-humulene synthase [Abies grandis], encoded by f-γhum (AG5); evidence: PMID 9442047. Note: γ-Humulene synthase is primarily involved in the biosynthesis of sesquiterpenes in Abies grandis (Grand Fir) but has been shown to produce a range of monoterpenes when incubated in the presence of geranyl diphosphate. Sesquiterpenes detected (in decreasing amounts): γ-humulene (28.6%), sibirene (15.1%), longifolene (11.8%), β-himachalene (7.2%), γ-himachalene (5.8%), α-himachalene (4.8%), (S)-β-bisabolene (3.9%), α-longipinene (3.4%), (+)-sativene (3.1%), α-ylangene (2.7%), β-gurjunene (2.0%), (E) γ-bisabolene (1.9%), β-longipinene (1.5%), (E)-β-farnesene (1.3%). A large number of sesquiterpenes produced in small amounts were also detected: α-cubebene (0.9%), (+)-δ-amorphene (0.5%), (-)-α-amorphene (0.5%), β-ylangene (0.3%), longicyclene (0.2%), α-cubebene (0.1%), (-)-β-cubebene (0.1%), α-copaene (0.1%), (Z,E)-germacrene B (0.1%), and cyclosativene (<0.1%). Twenty-six additional sesquiterpenes in amounts below 1% were detected. Monoterpenes detected (in decreasing amounts): (4S)-limonene (65%), terpinolene (21%), β-myrcene (9%), (E)-β-ocimene (5%) and several other detected in minor amounts (less than 1%).
4. (2E,6E)-farnesyl pyrophosphate => longifolene + pyrophosphate (EC 4.2.3.58; RXN-8540)
   enzyme: longifolene synthase [Abies grandis], encoded by f-γhum (AG5); evidence: PMID 9442047. Note: γ-Humulene synthase is primarily involved in the biosynthesis of sesquiterpenes in Abies grandis (Grand Fir) but has been shown to produce a range of monoterpenes when incubated in the presence of geranyl diphosphate. Sesquiterpenes detected (in decreasing amounts): γ-humulene (28.6%), sibirene (15.1%), longifolene (11.8%), β-himachalene (7.2%), γ-himachalene (5.8%), α-himachalene (4.8%), (S)-β-bisabolene (3.9%), α-longipinene (3.4%), (+)-sativene (3.1%), α-ylangene (2.7%), β-gurjunene (2.0%), (E) γ-bisabolene (1.9%), β-longipinene (1.5%), (E)-β-farnesene (1.3%). A large number of sesquiterpenes produced in small amounts were also detected: α-cubebene (0.9%), (+)-δ-amorphene (0.5%), (-)-α-amorphene (0.5%), β-ylangene (0.3%), longicyclene (0.2%), α-cubebene (0.1%), (-)-β-cubebene (0.1%), α-copaene (0.1%), (Z,E)-germacrene B (0.1%), and cyclosativene (<0.1%). Twenty-six additional sesquiterpenes in amounts below 1% were detected. Monoterpenes detected (in decreasing amounts): (4S)-limonene (65%), terpinolene (21%), β-myrcene (9%), (E)-β-ocimene (5%) and several other detected in minor amounts (less than 1%).
   enzyme: longifolene synthase [Picea abies], encoded by TPS-Lon; evidence: PMID 15310829. Note: A cDNA clone was isolated from the shoots of Norway spruce (Picea abies L. Karst) seedlings. The cDNA cloned and expressed into E. coli where was tested for its terpene synthase activity in the presence of geranyl pyrophosphate, (2E,6E)-farnesyl pyrophosphate and geranylgeranyl pyrophosphate. Of the three tested substrates, only (2E,6E)-farnesyl pyrophosphate amounted any detectable product. The enzyme predominantly catalyzed the formation longifolene (60.6%), α-longipinene (14.6%), longicyclene (5.9%), (E)-β-farnesene (3.4%), longiborneol (2.1%), β-longipinene (1.4%), cyclosativene (1.3%), and several other sesquiterpenes represented at less than 1.4%.
5. (2E,6E)-farnesyl pyrophosphate => α-longipinene + pyrophosphate (EC 4.2.3.80; RXN-8572)
   enzyme: α-longipinene synthase [Abies grandis], encoded by f-γhum (AG5); evidence: PMID 9442047. Note: γ-Humulene synthase is primarily involved in the biosynthesis of sesquiterpenes in Abies grandis (Grand Fir) but has been shown to produce a range of monoterpenes when incubated in the presence of geranyl diphosphate. Sesquiterpenes detected (in decreasing amounts): γ-humulene (28.6%), sibirene (15.1%), longifolene (11.8%), β-himachalene (7.2%), γ-himachalene (5.8%), α-himachalene (4.8%), (S)-β-bisabolene (3.9%), α-longipinene (3.4%), (+)-sativene (3.1%), α-ylangene (2.7%), β-gurjunene (2.0%), (E) γ-bisabolene (1.9%), β-longipinene (1.5%), (E)-β-farnesene (1.3%). A large number of sesquiterpenes produced in small amounts were also detected: α-cubebene (0.9%), (+)-δ-amorphene (0.5%), (-)-α-amorphene (0.5%), β-ylangene (0.3%), longicyclene (0.2%), α-cubebene (0.1%), (-)-β-cubebene (0.1%), α-copaene (0.1%), (Z,E)-germacrene B (0.1%), and cyclosativene (<0.1%). Twenty-six additional sesquiterpenes in amounts below 1% were detected. Monoterpenes detected (in decreasing amounts): (4S)-limonene (65%), terpinolene (21%), β-myrcene (9%), (E)-β-ocimene (5%) and several other detected in minor amounts (less than 1%).
   enzyme: α-longipinene synthase [Picea abies], encoded by TPS-Lon; evidence: PMID 15310829. Note: A cDNA clone was isolated from the shoots of Norway spruce (Picea abies L. Karst) seedlings. The cDNA cloned and expressed into E. coli where was tested for its terpene synthase activity in the presence of geranyl pyrophosphate, (2E,6E)-farnesyl pyrophosphate and geranylgeranyl pyrophosphate. Of the three tested substrates, only (2E,6E)-farnesyl pyrophosphate amounted any detectable product. The enzyme predominantly catalyzed the formation longifolene (60.6%), α-longipinene (14.6%), longicyclene (5.9%), (E)-β-farnesene (3.4%), longiborneol (2.1%), β-longipinene (1.4%), cyclosativene (1.3%), and several other sesquiterpenes represented at less than 1.4%.
   follows step 1, 2, 3
6. (2E,6E)-farnesyl pyrophosphate => (E)-α-bisabolene + pyrophosphate (EC 4.2.3.38; RXN-8550)
   enzyme: (E)-α-bisabolene synthase [Abies grandis], encoded by f-γhum (AG5); evidence: PMID 9442047. Note: γ-Humulene synthase is primarily involved in the biosynthesis of sesquiterpenes in Abies grandis (Grand Fir) but has been shown to produce a range of monoterpenes when incubated in the presence of geranyl diphosphate. Sesquiterpenes detected (in decreasing amounts): γ-humulene (28.6%), sibirene (15.1%), longifolene (11.8%), β-himachalene (7.2%), γ-himachalene (5.8%), α-himachalene (4.8%), (S)-β-bisabolene (3.9%), α-longipinene (3.4%), (+)-sativene (3.1%), α-ylangene (2.7%), β-gurjunene (2.0%), (E) γ-bisabolene (1.9%), β-longipinene (1.5%), (E)-β-farnesene (1.3%). A large number of sesquiterpenes produced in small amounts were also detected: α-cubebene (0.9%), (+)-δ-amorphene (0.5%), (-)-α-amorphene (0.5%), β-ylangene (0.3%), longicyclene (0.2%), α-cubebene (0.1%), (-)-β-cubebene (0.1%), α-copaene (0.1%), (Z,E)-germacrene B (0.1%), and cyclosativene (<0.1%). Twenty-six additional sesquiterpenes in amounts below 1% were detected. Monoterpenes detected (in decreasing amounts): (4S)-limonene (65%), terpinolene (21%), β-myrcene (9%), (E)-β-ocimene (5%) and several other detected in minor amounts (less than 1%).
   enzyme: (E)-α-bisabolene synthase [Picea abies], encoded by TPS-Bis; evidence: PMID 15310829. Note: A cDNA clone was isolated from the shoots of Norway spruce (Picea abies L. Karst) seedlings. The cDNA cloned and expressed into E. coli where was tested for its terpene synthase activity in the presence of geranyl pyrophosphate, (2E,6E)-farnesyl pyrophosphate and geranylgeranyl pyrophosphate. Of the three tested substrates, only (2E,6E)-farnesyl pyrophosphate amounted any detectable product. The enzyme catalyzed the formation of a single compound: (E)-α-bisabolene.
   enzyme: (E)-α-bisabolene synthase [Abies grandis], encoded by f-Eαbis; evidence: PMID 9618485. Note: (E)-α-Bisabolene synthase is almost exclusively involved in the biosynthesis of the sesquiterpene (E)-α-bisabolene in Abies grandis (Grand Fir). Although the enzyme has been shown to be able to catalyze the cyclization of both geranyl pyrophosphate (GDP) and (2E,6E)-farnesyl pyrophosphate (FDP), producing (4R)-limonene and (E)-α-bisabolene, respectively. However, its cytosolic location (presumed owing to the absence of plastidic targeting sequence) suggests that in vivo only FDP is a likely substrate as GDP is found in plastids. The activity of the enzyme requires a divalent cation cofactor such as Mg2+ or Mn2+.

Genes (21): f-δsel1, dss, TPS23, bcp, tps23, OsTPS3, CAHS, QHS1, Seita.7G146000, Seita.7G013300, Seita.9G405400, zss1, Seita.7G145900, Seita.6G068100, Seita.6G068400, Seita.6G068300, AT5G23960, f-γhum, TPS-Lon, TPS-Bis, f-Eαbis

Identifier: PWY-5425
Pathway class: Sesquiterpenoid Biosynthesis
Part of: superpathway of oleoresin turpentine biosynthesis
Linked pathways: (2E,6E)-farnesyl pyrophosphate -> trans, trans-farnesyl pyrophosphate biosynthesis
Expected taxonomic range: Pinidae
References: PMID 11337413, 10322558, 9442047, 15310829, 9618485

Summary:
General Information: Oleoresin (also simply termed 'resin' or 'pitch') is a viscous secretion common in coniferous trees, which is involved in the chemical and physical defense of conifers against predators (such as bettles and fungal pathogens). The accumulated resin is released upon tissue injury and/or produced at the site of infestation (for review, see [PMID 11337413]). The predator is killed, encased in resin and expelled from the bore point of entry (a process called 'pitching out'). This process has the dual function of killing and expelling the predator, but also to form a physical barrier around the wound through evaporation of the oleoresin turpentine which allows the resin acids to seal the wound. Oleoresin is composed in roughly equal parts of volatile turpentine (a mixture of monoterpenes and sesquiterpenes) and rosin (also known as diterpene resin acids). The exact composition of turpentine and rosin varies from one conifer species to the next, as well as depending on the resin-producing tissue analyzed [PMID 11337413]. The main constituents of these fractions have been regrouped in the following pathways: superpathway of oleoresin turpentine biosynthesis and superpathway of diterpene resin acids biosynthesis. Concerning this pathway: Compared to monoterpenes, fewer sesquiterpene synthases from conifers have been identified and studied to date. Generally, the longer chain of (2E,6E)-farnesyl pyrophosphate compared to that of geranyl pyrophosphate, and the additional double bond, allows for a greater diversity of products being formed by those enzymes. Two coniferous enzymes γ-humulene synthase and δ-selinene synthase from Grand Fir (Abies grandis) produces each in excess of 30 different sesquiterpenes olefins. In contrast, (E)-α-bisabolene synthase catalyzes only the synthesis of (E)-α-bisabolene [PMID 9618485]. Importantly, this compound has been shown to be converted by methyl-jasmonate-induced suspension cell cultures of Grand Fir into todomatuic acid, a sesquiterpene derivative structurally similar to the insect juvenile hormone III [PMID 9618485], and can disrupt insect reproduction and/or larval development [PMID 11337413].
